EC 1.6.5.9: NADH:ubiquinone reductase (non-electrogenic) (BRENDA) (part 1 of 2)
Synonyms: alternative external NADH dehydrogenase, alternative NADH dehydrogenase, alternative NADH-quinone oxidoreductase, alternative NADH:quinone reductase, alternative NADH:ubiquinone oxidoreductase, alternative rotenone-insensitive NADH:Q oxidoreductase, external alternative NADH dehydrogenase, external alternative NADH: ubiquinone oxidoreductase, external NADH:ubiquinone oxidoreductase, external rotenone-insensitive NADH dehydrogenase, internal alternative NADH dehydrogenase, internal alternative NADH: ubiquinone oxidoreductase, internal alternative NADH:ubiquinone oxidoreductase, Internal NADH dehydrogenase, internal rotenone-insensitive NADH dehydrogenase, NADH dehydrogenase, NADH dehydrogenase-2, NADH-ubiquinone oxidoreductase, NADH: ubiquinone oxidoreductase, NADH: ubiquinone-2 oxidoreductase, NADH:Q6 oxidoreductase, NADHQ2, NDA, NDB, NdeA, NdeA-B, NDH-2, NDH-II, NDH2, NDH2e, NDH2i, Ndi1, NdiA, non-proton-pumping NADH dehydrogenase, rotenone-insensitive NADH dehydrogenase
BRENDA pathways: oxidative phosphorylation
MetaCyc pathways: Fe(II) oxidation; NAD(P)/NADPH interconversion; NADH to cytochrome bd oxidase electron transfer I; NADH to cytochrome bd oxidase electron transfer II; NADH to cytochrome bo oxidase electron transfer I; NADH to cytochrome bo oxidase electron transfer II; NADH to dimethyl sulfoxide electron transfer; NADH to fumarate electron transfer; NADH to hydrogen peroxide electron transfer; NADH to trimethylamine N-oxide electron transfer; aerobic respiration I (cytochrome c); aerobic respiration II (cytochrome c) (yeast); aerobic respiration III (alternative oxidase pathway); menaquinol-4 biosynthesis II; mitochondrial NADPH production (yeast); nitrate reduction VIII (dissimilatory); nitrate reduction VIIIb (dissimilatory)
KEGG pathways: Biosynthesis of secondary metabolites; Ubiquinone and other terpenoid-quinone biosynthesis

De Vries, S.; Grivell, L.A. Purification and characterization of a rotenone-insensitive NADH:Q6 oxidoreductase from mitochondria of Saccharomyces cerevisiae (1988), Eur. J. Biochem., 176, 377-384.
Organisms: Saccharomyces cerevisiae
Substrates and products: 2 ferricyanide + NADH -> 2 ferrocyanide + NAD+ + H+; NADH + H+ + 2,6-dichloroindophenol -> NAD+ + reduced 2,6-dichloroindophenol; NADH + H+ + menaquinone -> NAD+ + menaquinol; NADH + H+ + ubiquinone-10 -> NAD+ + ubiquinol-10; NADH + H+ + ubiquinone-2 -> NAD+ + ubiquinol-2 (ubiquinone is the best electron acceptor); NADH + H+ + ubiquinone-6 -> NAD+ + ubiquinol-6
Cofactors: FAD (non-covalently linked); the enzyme contains no iron-sulfur clusters; NADH (the enzyme is specific for NADH. NADPH or deamino-NADH show rates that are at least 250times lower than obtained with NADH at any pH between 5.5 and 8.5)
Inhibitors (-): flavone; NAD+, Mg-ADP, Mg-ATP, Ca2+ (all at 2 mM) or piericidin, rotenone (both at 0.01 mM) or adenosyl-3'-O-[3-[N-(4-azido-2-nitrophenyl)-amino]propionyl]-NAD+ (0.05 mM) are without inhibitory or stimulatory effects
IC50: 0.095 mM for flavone (using ubiquinone-2 as substrate, in 20 mM MOPS/KOH, 1 mM EDTA, 0.03% (v/v) Triton X-100, 200 mM KCl, pH 6.2, temperature not specified in the publication)
kcat: 0.031 s-1 for NADH (using ubiquinone-2 as substrate, in 20 mM MOPS/KOH, 1 mM EDTA, 0.03% (v/v) Triton X-100, 200 mM KCl, pH 6.2, temperature not specified in the publication)
Specific activity: 0.78 µmol/min/mg (crude extract, using ubiquinone-2 as substrate, at pH 6.2, temperature not specified in the publication); 61.9 µmol/min/mg (after 2134fold purification, using ubiquinone-6 as substrate, at pH 6.2, temperature not specified in the publication); 1671 µmol/min/mg (after 2134fold purification, using ubiquinone-2 as substrate, at pH 6.2, temperature not specified in the publication)
Expression: up-regulated (the amount of enzyme in the cell is subject to glucose repression, it increases slightly when cells, grown on glucose or lactate, enter the stationary phase)
Localisation: mitochondrial membrane (mitochondrial inner membrane)
Subunits: monomer (1 * 53000, SDS-PAGE)
Molecular weight: 53000 Da (SDS-PAGE)
pH optimum: 6.2 (with ubiquinone-2 as acceptor a sharp maximum at pH 6.2 is obtained)
pH range: 4.5-9.5 (with ubiquinone-6 as acceptor the activity is almost constant between pH 4.5 and 9.5, at pH values lower than 4.5 and higher than 9.5, enzymic activity is irreversibly destroyed)
Purification: DEAE-cellulose column chromatography and blue Sepharose CL-6B column chromatography
Names used: NADH:Q6 oxidoreductase

Velazquez, I.; Pardo, J.P. Kinetic characterization of the rotenone-insensitive internal NADH:ubiquinone oxidoreductase of mitochondria from Saccharomyces cerevisiae (2001), Arch. Biochem. Biophys., 389, 7-14.
Organisms: Saccharomyces cerevisiae
Natural substrates and products: NADH + H+ + ubiquinone -> NAD+ + ubiquinol
Substrates and products: the yeast enzyme is a two-electron reaction enzyme; NADH + H+ + 2,6-dichlorophenolindophenol -> NAD+ + reduced 2,6-dichlorophenolindophenol
Cofactors: FAD (the mature enzyme contains FAD as prosthetic group); the mature enzyme contains no iron-sulfur clusters; NADH
Inhibitors (-): 2,6-dichlorophenolindophenol (substrate inhibition); AMP (dead end reversible inhibitor, competitive inhibitor of NADH and uncompetitive inhibitor of 2,6-dichlorophenolindophenol); flavone (partial inhibitor); not inhibited by rotenone, NAD+ does not inhibit the activity of the enzyme, even at concentrations as high as 10 mM; NADH (substrate inhibition); reduced 2,6-dichlorophenolindophenol (product inhibition)
Ki: 0.0054 mM for flavone (hyperbolic uncompetitive inhibition of NADH, pH 7.0, 25°C); 0.0071 mM for flavone (hyperbolic noncompetitive inhibition of 2,6-dichlorophenolindophenol, pH 7.0, 25°C); 0.0141 mM for reduced 2,6-dichlorophenolindophenol (pH 7.0, 25°C); 0.0525 mM for NADH (pH 7.0, 25°C); 0.1152 mM for 2,6-dichlorophenolindophenol (pH 7.0, 25°C); 5.5 mM for AMP (linear competitive inhibition of NADH, pH 7.0, 25°C); 11.5 mM for AMP (linear uncompetitive inhibition of 2,6-dichlorophenolindophenol, pH 7.0, 25°C)
KM: 0.0062 mM for 2,6-dichlorophenolindophenol (pH 7.0, 25°C); 0.0094 mM for NADH (pH 7.0, 25°C)
Localisation: mitochondrion
Molecular weight: 53000 Da
pH optimum: 6.5
pH stability: 5.5-8 (the free enzyme and the binary complex E-NADH are highly stable in the pH range from 5.5 to 8.0, maintaining the initial activity after 10 min incubation. Maximal stability is observed at pH 5.0 and 6.5 with no loss in activity. The enzyme is highly unstable above and below this pH range)
Stability: the enzyme is stable at low protein concentrations and in the presence of both substrates
Purification: DEAE Bio-gel column chromatography and Blue Sepharose CL-6B column chromatography, column chromatography
Names used: Internal NADH dehydrogenase; NADH: ubiquinone oxidoreductase

Garofano, A.; Eschemann, A.; Brandt, U.; Kerscher, S. Substrate-inducible versions of internal alternative NADH: ubiquinone oxidoreductase from Yarrowia lipolytica (2006), Yeast, 23, 1129-1136.
Organisms: Yarrowia lipolytica
Substrates and products: NDH2 does not translocate protons across the inner mitochondrial membrane; NADH + H+ + n-decylubiquinone -> NAD+ + n-decylubiquinol
Cofactors: FAD; NADH
Inhibitors (-): the enzyme is rotenone-insensitive
Function: physiological function (isoform NDH2i allows survival of double mutants lacking both complex I and isoform NDH2e)
Localisation: mitochondrion (alternative NADH dehydrogenase activity is located exclusively at the external face of the mitochondrial inner membrane)
Molecular weight: 55000 Da (isoform NDH2i, SDS-PAGE); 60000 Da (isoform NDH2e, SDS-PAGE)
Cloning: expressed in Escherichia coli BL21(DE3) pLysS cells
Names used: alternative NADH dehydrogenase; external alternative NADH dehydrogenase; external alternative NADH: ubiquinone oxidoreductase; internal alternative NADH dehydrogenase; internal alternative NADH: ubiquinone oxidoreductase; NDH2e (isoform); NDH2i (isoform)

Murai, M.; Yamashita, T.; Senoh, M.; Mashimo, Y.; Kataoka, M.; Kosaka, H.; Matsuno-Yagi, A.; Yagi, T.; Miyoshi, H. Characterization of the ubiquinone binding site in the alternative NADH-quinone oxidoreductase of Saccharomyces cerevisiae by photoaffinity labeling (2010), Biochemistry, 49, 2973-2980.
Organisms: Saccharomyces cerevisiae
Protein: NDI1 (P32340)
Substrates and products: NADH + H+ + 2-azido-5-geranyl-3-methoxy-6-methyl-1,4-benzoquinone -> NAD+ + 2-azido-5-geranyl-3-methoxy-6-methyl-1,4-benzoquinol; NADH + H+ + N-(6-[[(4E,8E)-10-(4-azido-5-methoxy-2-methyl-3,6-dioxocyclohexa-1,4-dien-1-yl)-4,8-dimethyldeca-4,8-dien-1-yl]amino]-6-oxohexyl)-6-([5-[(3aS,4S,6aR)-2-oxohexahydro-1H-thieno[3,4-d]imidazol-4-yl]pentanoyl]amino)hexanamide -> NAD+ + N-(6-[[(4E,8E)-10-(4-azido-3,6-dihydroxy-5-methoxy-2-methylcyclohexa-1,4-dien-1-yl)-4,8-dimethyldeca-4,8-dien-1-yl]amino]-6-oxohexyl)-6-([5-[(3aS,4S,6aR)-2-oxohexahydro-1H-thieno[3,4-d]imidazol-4-yl]pentanoyl]amino)hexanamide; NADH + H+ + N-[(4E,8E)-10-(4-azido-5-methoxy-2-methyl-3,6-dioxocyclohexa-1,4-dien-1-yl)-4,8-dimethyldeca-4,8-dien-1-yl]-6-([5-[(3aS,6aR)-2-oxohexahydro-1H-thieno[3,4-d]imidazol-4-yl]pentanoyl]amino)hexanamide -> NAD+ + N-[(4E,8E)-10-(4-azido-3,6-dihydroxy-5-methoxy-2-methylcyclohexa-1,4-dien-1-yl)-4,8-dimethyldeca-4,8-dien-1-yl]-6-([5-[(3aS,4S,6aR)-2-oxohexahydro-1H-thieno[3,4-d]imidazol-4-yl]pentanoyl]amino)hexanamide; NADH + H+ + N-[2-[2-(2-[[(4E,8E)-10-(4-azido-5-methoxy-2-methyl-3,6-dioxocyclohexa-1,4-dien-1-yl)-4,8-dimethyldeca-4,8-dien-1-yl]oxy]ethoxy)ethoxy]ethyl]-5-[(3aS,4S,6aR)-2-oxohexahydro-1H-thieno[3,4-d]imidazol-4-yl]pentanamide -> NAD+ + N-[2-[2-(2-[[(4E,8E)-10-(4-azido-3,6-dihydroxy-5-methoxy-2-methylcyclohexa-1,4-dien-1-yl)-4,8-dimethyldeca-4,8-dien-1-yl]oxy]ethoxy)ethoxy]ethyl]-5-[(3aS,4S,6aR)-2-oxohexahydro-1H-thieno[3,4-d]imidazol-4-yl]pentanamide; NADH + H+ + ubiquinone-1 -> NAD+ + ubiquinol-1; NADH + H+ + ubiquinone-2 -> NAD+ + ubiquinol-2
Cofactors: FAD (Ndi1 contains noncovalently bound FAD); Ndi1 contains no iron-sulfur cluster; NADH
Inhibitors (-): aurachin analogue AC0-10 (specific inhibitor)
KM: 0.0079 mM for ubiquinone-2 (in 50 mM sodium phosphate buffer (pH 6.0) and 1 mM EDTA, temperature not specified in the publication); 0.0152 mM for ubiquinone-1 (in 50 mM sodium phosphate buffer (pH 6.0) and 1 mM EDTA, temperature not specified in the publication); 0.0181 mM for N-(6-[[(4E,8E)-10-(4-azido-5-methoxy-2-methyl-3,6-dioxocyclohexa-1,4-dien-1-yl)-4,8-dimethyldeca-4,8-dien-1-yl]amino]-6-oxohexyl)-6-([5-[(3aS,4S,6aR)-2-oxohexahydro-1H-thieno[3,4-d]imidazol-4-yl]pentanoyl]amino)hexanamide (in 50 mM sodium phosphate buffer (pH 6.0) and 1 mM EDTA, temperature not specified in the publication); 0.022 mM for N-[(4E,8E)-10-(4-azido-5-methoxy-2-methyl-3,6-dioxocyclohexa-1,4-dien-1-yl)-4,8-dimethyldeca-4,8-dien-1-yl]-6-([5-[(3aS,6aR)-2-oxohexahydro-1H-thieno[3,4-d]imidazol-4-yl]pentanoyl]amino)hexanamide (in 50 mM sodium phosphate buffer (pH 6.0) and 1 mM EDTA, temperature not specified in the publication); 0.033 mM for N-[2-[2-(2-[[(4E,8E)-10-(4-azido-5-methoxy-2-methyl-3,6-dioxocyclohexa-1,4-dien-1-yl)-4,8-dimethyldeca-4,8-dien-1-yl]oxy]ethoxy)ethoxy]ethyl]-5-[(3aS,4S,6aR)-2-oxohexahydro-1H-thieno[3,4-d]imidazol-4-yl]pentanamide (in 50 mM sodium phosphate buffer (pH 6.0) and 1 mM EDTA, temperature not specified in the publication)
Localisation: mitochondrial membrane
Molecular weight: 53000 Da (estimated from amino acid sequence)
Cloning: expressed in Escherichia coli membranes
Purification: streptavidin-agarose chromatography
Names used: alternative NADH-quinone oxidoreductase; Ndi1 (an NDH-2-type alternative NADH-quinone oxidoreductase)

Kerscher, S. Diversity and origin of alternative NADH:ubiquinone oxidoreductases (2000), Biochim. Biophys. Acta, 1459, 274-283.
Organisms: Saccharomyces pastorianus
Substrates and products: NADH + H+ + ubiquinone -> NAD+ + ubiquinol
Cofactors: FAD; the enzyme lacks iron-sulfur clusters; NADH
Inhibitors (-): NADH oxidation is completely insensitive to amytal and rotenone
Function: physiological function (internal alternative NADH:ubiquinone oxidoreductase is the only enzyme capable of feeding NADH generated in the mitochondrial matrix into the respiratory chain)
Localisation: mitochondrial membrane
Names used: alternative NADH:ubiquinone oxidoreductase; internal alternative NADH:ubiquinone oxidoreductase

Guerrero-Castillo, S.; Vazquez-Acevedo, M.; Gonzalez-Halphen, D.; Uribe-Carvajal, S. In Yarrowia lipolytica mitochondria, the alternative NADH dehydrogenase interacts specifically with the cytochrome complexes of the classic respiratory pathway (2009), Biochim. Biophys. Acta, 1787, 75-85.
Organisms: Yarrowia lipolytica
Protein: NDH2 (F2Z699)
Substrates and products: NDH2e is a peripheral single-subunit oxido-reductase that does not pump protons; NADH + H+ + ubiquinone -> NAD+ + ubiquinol
Cofactors: FAD (non-covalently bound); NADH
Inhibitors (-): flavone; insensitive to rotenone; platanetin
Function: metabolism (NDH2e-derived electrons are channelled to the cytochrome pathway)
Localisation: mitochondrial membrane (outer surface of the inner mitochondrial membrane)
Molecular weight: 60000 Da (SDS-PAGE)
pI: 8.5 (native enzyme, calculated from amino acid sequence)
Purification: DEAE-Sepharose column chromatography
Names used: alternative external NADH dehydrogenase; NDH2e

Cook, N.; Cammack, R. Purification and characterization of the rotenone-insensitive NADH dehydrogenase of mitochondria from Arum maculatum (1984), Eur. J. Biochem., 141, 573-577.
Organisms: Arum maculatum
Substrates and products: 2 ferricyanide + NADH -> 2 ferrocyanide + NAD+ + H+ (15% activity compared to ubiquinone-1); no activity with cytochrome c; NADH + H+ + 2,6-dichloroindophenol -> NAD+ + reduced 2,6-dichloroindophenol (17% activity compared to ubiquinone-1); NADH + H+ + duroquinone -> NAD+ + duroquinol (49% activity compared to ubiquinone-1); NADH + H+ + juglone -> NAD+ + ? (29% activity compared to ubiquinone-1); NADH + H+ + menadione -> NAD+ + menadiol (47% activity compared to ubiquinone-1); NADH + H+ + ubiquinone-1 -> NAD+ + ubiquinol-1 (100% activity)
Cofactors: FAD; no iron-sulfur centers; NADH (the partially purified enzyme is specific for NADH above pH 7.0); NADPH (below pH 7.0 NADPH is slowly oxidized)
Inhibitors (-): flavone; the enzyme is not inhibited by rotenone, and activity is not affected by EDTA (1 mM), EGTA (1 mM) or Ca2+ or Mg2+ (1 mM)
IC50: 0.175 mM for flavone (at 25°C and pH 7.2)
KM: 0.028 mM for NADH (at 25°C and pH 7.2)
Specific activity: 3.7 µmol/min/mg (crude enzyme, using ubiquinone-1 as substrate, at 25°C and pH 7.2); 69.2 µmol/min/mg (after 18.7fold purification, using ubiquinone-1 as substrate, at 25°C and pH 7.2); 3372 µmol/min/mg (crude enzyme, using ubiquinone-1 as substrate, at 25°C and pH 7.2)
Localisation: mitochondrion
Molecular weight: 33900 Da (the rotenone-insensitive NADH-ubiquinone-1 reductase activity eluted by 0.5 M NaCl displays three major bands on SDS-PAGE of 55000, 39200 and 33900 Da); 39200 Da (the rotenone-insensitive NADH-ubiquinone-1 reductase activity eluted by 0.5 M NaCl displays three major bands on SDS-PAGE of 55000, 39200 and 33900 Da); 55000 Da (the rotenone-insensitive NADH-ubiquinone-1 reductase activity eluted by 0.5 M NaCl displays three major bands on SDS-PAGE of 55000, 39200 and 33900 Da)
pH optimum: 7.2 (pH-optimum around pH 7.2)
Purification: 5'-ADP-Sepharose 4B column chromatography
Names used: rotenone-insensitive NADH dehydrogenase

Mogi, T.; Matsushita, K.; Murase, Y.; Kawahara, K.; Miyoshi, H.; Ui, H.; Shiomi, K.; Omura, S.; Kita, K. Identification of new inhibitors for alternative NADH dehydrogenase (NDH-II): Research Letter (2009), FEMS Microbiol. Lett., 291, 157-161.
Organisms: Gluconobacter oxydans, Gluconobacter oxydans NBRC3172
Protein: formerly Gluconobacter suboxydans strain IFO12528 [Gluconobacter oxydans, Gluconobacter oxydans NBRC3172]
Substrates and products: NDH-II does not pump protons [Gluconobacter oxydans, Gluconobacter oxydans NBRC3172]; NADH + H+ + ubiquinone-1 -> NAD+ + ubiquinol-1 [Gluconobacter oxydans, Gluconobacter oxydans NBRC3172]
Cofactors: NADH [Gluconobacter oxydans]
Inhibitors (-): 1-hydroxy-2-dodecyl-4(1H)quinolone (28% residual activity at 0.01 mM) [Gluconobacter oxydans]; aculeacin A (63% residual activity at 0.005 mg/ml) [Gluconobacter oxydans]; aurachin C 1-10 (12% residual activity at 0.01 mM, noncompetitive inhibitor) [Gluconobacter oxydans]; funiculosin (68% residual activity at 0.005 mg/ml) [Gluconobacter oxydans]; Gramicidin S (31% residual activity at 0.005 mg/ml) [Gluconobacter oxydans]; polymixin B (51% residual activity at 0.005 mg/ml) [Gluconobacter oxydans]; scopafungin (33% residual activity at 0.005 mg/ml, noncompetitive inhibitor) [Gluconobacter oxydans]; staurosporine (70% residual activity at 0.005 mg/ml) [Gluconobacter oxydans]
Ki: 0.0014 mM for Gramicidin S (at 25°C in 100mM Tris-HCl (pH 7.4)) [Gluconobacter oxydans]; 0.0055 mM for scopafungin (at 25°C in 100mM Tris-HCl (pH 7.4)) [Gluconobacter oxydans]
IC50: 0.00034 mM for aurachin C 1-10 (at 25°C in 100mM Tris-HCl (pH 7.4)) [Gluconobacter oxydans]; 0.0012 mM for Gramicidin S (at 25°C in 100mM Tris-HCl (pH 7.4)) [Gluconobacter oxydans]; 0.0017 mM for 1-hydroxy-2-dodecyl-4(1H)quinolone (at 25°C in 100mM Tris-HCl (pH 7.4)) [Gluconobacter oxydans]; 0.0062 mM for scopafungin (at 25°C in 100mM Tris-HCl (pH 7.4)) [Gluconobacter oxydans]
KM: 0.157 mM for NADH (at 25°C in 100mM Tris-HCl (pH 7.4)) [Gluconobacter oxydans]
Function: physiological function (NDH-II is a key enzyme for the regeneration of an oxidized form of NAD) [Gluconobacter oxydans]
Localisation: cytoplasmic membrane (NDH-II is bound peripherally to the inner surface of the cytoplasmic membrane) [Gluconobacter oxydans]
Names used: alternative NADH:quinone reductase [Gluconobacter oxydans]; NDH-II [Gluconobacter oxydans]

Kerscher, S.; Okun, J.; Brandt, U. A single external enzyme confers alternative NADH:ubiquinone oxidoreductase activity in Yarrowia lipolytica (1999), J. Cell Sci., 112, 2347-2354.
Organisms: Yarrowia lipolytica, Yarrowia lipolytica E 150
Substrates and products: alternative NADH:ubiquinone oxidoreductase does not pump protons across the inner mitochondrial membrane [Yarrowia lipolytica, Yarrowia lipolytica E 150]; NADH + H+ + 5-nonylubiquinone -> NAD+ + 5-nonylubiquinol [Yarrowia lipolytica, Yarrowia lipolytica E 150]
Cofactors: NADH [Yarrowia lipolytica]
Inhibitors (-): not inhibited by piericidin A. Addition of up to 10% (v/v) ethanol has no effect on NADH:NBQ oxidoreductase activity [Yarrowia lipolytica]
KM: 0.014 mM for NADH (pH and temperature not specified in the publication) [Yarrowia lipolytica]
Function: malfunction (strains carrying the deletion of NDH2 are completely viable) [Yarrowia lipolytica]
Localisation: mitochondrial membrane (NDH2 is oriented towards the external face of the mitochondrial inner membrane) [Yarrowia lipolytica]
Molecular weight: 65800 Da (calculated from amino acid sequence) [Yarrowia lipolytica]
Names used: alternative NADH:ubiquinone oxidoreductase [Yarrowia lipolytica]; external NADH:ubiquinone oxidoreductase [Yarrowia lipolytica]; NDH2 [Yarrowia lipolytica]

Kerscher, S.; Eschemann, A.; Okun, P.; Brandt, U. External alternative NADH: ubiquinone oxidoreductase redirected to the internal face of the mitochondrial inner membrane rescues complex I deficiency in Yarrowia lipolytica (2001), J. Cell Sci., 114, 3915-3921.
Organisms: Yarrowia lipolytica
Natural substrates and products: the alternative NADH:ubiquinone oxidoreductase does not contribute to the proton gradient across the respiratory membrane; NADH + H+ + ubiquinone -> NAD+ + ubiquinol
Cofactors: FAD (the enzyme contains one molecule of noncovalently bound FAD as redox cofactor); NADH
Names used: alternative NADH:ubiquinone oxidoreductase; NDH2; NDH2i (internal version of alternative NADH:ubiquinone oxidoreductase)

Rasmusson, A.; Svensson, A.; Knoop, V.; Grohmann, L.; Brennicke, A. Homologues of yeast and bacterial rotenone-insensitive NADH dehydrogenases in higher eukaryotes: Two enzymes are present in potato mitochondria (1999), Plant J., 20, 79-87.
Organisms: Solanum tuberosum, Solanum tuberosum cultivar Desiree
Cofactors: FAD [Solanum tuberosum]; NADH [Solanum tuberosum]
Inhibitors (-): the enzyme is rotenone-insensitive [Solanum tuberosum]
Localisation: mitochondrion (after import, isoform NDA is intramitochondrially sorted to the matrix side of the inner membrane, whereas isoform NDB becomes exposed to the intermembrane space) [Solanum tuberosum]
Molecular weight: 52000 Da (isoform NDA, SDS-PAGE) [Solanum tuberosum]; 55000 Da (isoform NDA, calculated from amino acid sequence) [Solanum tuberosum]; 60000 Da (isoform NDB, SDS-PAGE) [Solanum tuberosum]; 65000 Da (isoform NDB, calculated from amino acid sequence) [Solanum tuberosum]
Cloning: expressed in Escherichia coli BL21(DE3)pLysS cells [Solanum tuberosum]
Names used: external rotenone-insensitive NADH dehydrogenase (isoform NDB) [Solanum tuberosum]; internal rotenone-insensitive NADH dehydrogenase (isoform NDA) [Solanum tuberosum]; NDA (isoform) [Solanum tuberosum]; NDB (isoform) [Solanum tuberosum]; non-proton-pumping NADH dehydrogenase [Solanum tuberosum]

Bahadorani, S.; Cho, J.; Lo, T.; Contreras, H.; Lawal, H.O.; Krantz, D.E.; Bradley, T.J.; Walker, D.W. Neuronal expression of a single-subunit yeast NADH-ubiquinone oxidoreductase (Ndi1) extends Drosophila lifespan (2010), Aging Cell, 9, 191-202.
Organisms: Saccharomyces cerevisiae
Protein: gene Ndi1
Inhibitors (-): Ndi1 is rotenone-insensitive
Function: targeted expression of Ndi1 in fly neurons significantly increases lifespan without compromising fertility or physical activity. Expression of the yeast Ndi1 gene in Drosophila mitochondria leads to an increase in respiratory chain activity, overview; physiological function (NDI1 cannot promote proton pumping)
Localisation: mitochondrion
Cloning: gene Ndi1, inducible NDI1 enzyme expression in Drosophila melanogaster mitochondria of different cells and tissues. Expression of Ndi1 in fly mitochondria leads to an increase in NADH-ubiquinone oxidoreductase activity, oxygen consumption and ATP levels. In addition, exogenous Ndi1 expression results in increased CO2 production in living flies. Targeted expression of Ndi1 in fly neurons significantly increases lifespan without compromising fertility or physical activity
Names used: NADH-ubiquinone oxidoreductase; Ndi1

Villegas, J.M.; Torres-Bugeau, C.M.; Chehin, R.; Burgos, M.I.; Fidelio, G.D.; Rintoul, M.R.; Rapisarda, V.A. Maintenance and thermal stabilization of NADH dehydrogenase-2 conformation upon elimination of its C-terminal region (2013), Biochimie, 95, 382-387.
Organisms: Escherichia coli
Natural substrates and products: NADH + H+ + ubiquinone -> NAD+ + ubiquinol
Cofactors: NADH
Function: NDH-2 structure analysis by circular dichroism and Fourier transform infrared spectroscopy using the recombinanatly expressed enzyme and modelling, overview
Localisation: membrane (the enzyme is peripheral membrane-bound)
Subunits: NDH-2 structure analysis by circular dichroism and Fourier transform infrared spectroscopy using the recombinanatly expressed enzyme and modelling, overview
Cloning: recombinant expression of His-tagged NDH-2
Purification: recombinant His-tagged NDH-2 by nickel affinity chromatography
Names used: NADH dehydrogenase-2; NDH-2

Dinamarco, T.; Figueiredo Pimentel, B.; Savoldi, M.; Malavazi, I.; Soriani, F.; Uyemura, S.; Ludovico, P.; Goldman, M.; Goldman, G. The roles played by Aspergillus nidulans apoptosis-inducing factor (AIF)-like mitochondrial oxidoreductase (AifA) and NADH-ubiquinone oxidoreductases (NdeA-B and NdiA) in farnesol resistance (2010), Fungal Genet. Biol., 47, 1055-1069.
Organisms: Aspergillus nidulans
Protein: genes ndeA-B and ndiA encoding external and internal alternative NADH dehydrogenases
Cofactors: FAD (FAD binding domain); NADH (small NADH binding domain within a larger FAD binding domain at amino acid positions 226-334)
Inhibitors (-): rotenone (three NADH dehydrogenases, two external rotenone-insensitive NADH:ubiquinone oxidoreductases (NDE1 and NDE2), and one internal rotenone-insensitive NADH:ubiquinone reductase (NDI1))
Function: evolution (three NADH dehydrogenases, two external rotenone-insensitive NADH:ubiquinone oxidoreductases (NDE1 and NDE2), and one internal rotenone-insensitive NADH:ubiquinone reductase (NDI1)); NdeA shows a pyridine nucleotide-disulfide oxidoreductase domain, a small NADH binding domain within a larger FAD binding domain at amino acid positions 226-334, and an EF-hand calcium-binding domain at amino acid positions 433-468; physiological function (external rotenone-insensitive NADH:ubiquinone oxidoreductases (NDE1 and NDE2), and one internal rotenone-insensitive NADH:ubiquinone reductase (NDI1) are involved in farnesol resistance)
Source tissue: conidium
Variants: when exposed to farnesol, the DELTAaifA and DELTAndeA strains have increased reactive oxygen species production while DndeB, DELTAndeA DELTAndeB, and DELTAndiA mutant strains show the same reactive oxygen species accumulation than in the absence of farnesol
Names used: alternative NADH dehydrogenase; external alternative NADH dehydrogenase; NdeA; NdeA-B; NdiA

Verner, Z.; Skodova, I.; Polakova, S.; Durisova-Benkovicova, V.; Horvath, A.; Lukes, J. Alternative NADH dehydrogenase (NDH2): intermembrane-space-facing counterpart of mitochondrial complex I in the procyclic Trypanosoma brucei (2013), Parasitology, 140, 328-337.
Organisms: Trypanosoma brucei, Trypanosoma brucei 29-13
Natural substrates and products: NADH + H+ + ubiquinone -> NAD+ + ubiquinol [Trypanosoma brucei, Trypanosoma brucei 29-13]
Cofactors: NADH [Trypanosoma brucei]
Function: malfunction (the induced RNAi cell line exhibits slower growth, decreased mitochondrial membrane potential and lower sensitivity of respiration to inhibitors. Mitochondrial membrane potential is altered in NDH2 knockdown. Growth phenotype of procyclic Trypanosoma brucei interfered against NDH2, overview) [Trypanosoma brucei]; physiological function (NDH2 is a part of the respiratory chain that does not pump protons across the inner membrane. NDH2 is the major NADH: ubiquinone oxidoreductase responsible for cytosolic and not for mitochondrial NAD+ regeneration in the mitochondrion of procyclic Trypanosoma brucei. thatNDH2is facing intermembrane space, rendering complex I responsible only for the regeneration of matrix NAD+. Ability of NDH2 to fully compensate for the loss of complex I. NDH2 is essential for the maintenance of mitochondrial membrane potential in procyclic Trypanosoma brucei) [Trypanosoma brucei]
Variants: NDH2 gene silencing using tetracycline-inducible RNAi [Trypanosoma brucei]
Subunits: monomer [Trypanosoma brucei]
Names used: alternative NADH dehydrogenase [Trypanosoma brucei]; alternative rotenone-insensitive NADH:Q oxidoreductase [Trypanosoma brucei]; NADH: ubiquinone-2 oxidoreductase [Trypanosoma brucei]; NADHQ2 [Trypanosoma brucei]; NDH2 [Trypanosoma brucei]

Iwata, M.; Lee, Y.; Yamashita, T.; Yagi, T.; Iwata, S.; Cameron, A.D.; Maher, M.J. The structure of the yeast NADH dehydrogenase (Ndi1) reveals overlapping binding sites for water- and lipid-soluble substrates (2012), Proc. Natl. Acad. Sci. USA, 109, 15247-15252.
Organisms: Saccharomyces cerevisiae
Natural substrates and products: NADH + H+ + ubiquinone -> NAD+ + ubiquinol
Substrates and products: NAD+ binds in the second Rossmann domain in a predominantly positively charged cleft, with the nicotinamide ring approaching the re-face of the FAD
Cofactors: FAD (binding site structure, overview. The isoalloxazine ring of the FAD is positioned between the two Rossmann domains, which define two channels along the interdomain plane that lead to the active site); NADH (binding site structure, overview)
Function: Ndi1 protein from Saccharomyces cerevisiae is a monotopic membrane protein, directed to the mitochondrial matrix. It is a peripheral membrane protein forming an intimate dimer, in which packing of the monomeric units within the dimer creates an amphiphilic membrane-anchor domain structure. Structures of the Ndi1NAD+ and Ndi1UQ2 complexes show overlapping binding sites for the NAD+ and quinone substrates
Localisation: membrane (Ndi1 is a peripheral membrane protein forming an intimate dimer, in which packing of the monomeric units within the dimer creates an amphiphilic membrane-anchor domain structure, membrane-anchor domain, overview); mitochondrion (Ndi1 protein from Saccharomyces cerevisiae is a monotopic membrane protein, directed to the matrix)
Crystal structure: Ndi1 in its substrate-free, NAD+- and ubiquinone-complexed states, X-ray diffraction structure determination and analysis
Names used: NADH dehydrogenase; Ndi1

Dunn, E.A.; Cook, G.M.; Heikal, A. Annotated compound data for modulators of detergent-solubilised or lipid-reconstituted respiratory type II NADH dehydrogenase activity obtained by compound library screening (2016), Data Brief, 6, 275-278 .
Organisms: Caldalkalibacillus thermarum, Caldalkalibacillus thermarum TA2.A1
Protein: CathTA2_0279 (F5L3B8) [Caldalkalibacillus thermarum, Caldalkalibacillus thermarum TA2.A1]
Substrates and products: NADH + H+ + menadione -> NAD+ + menadiol [Caldalkalibacillus thermarum, Caldalkalibacillus thermarum TA2.A1]
Activators (+): 1-hexadecyl-3-(trifluoroethyl)-sn-glycero-2-phosphomethanol (20 microM, 149% of initial activity for detergent-solubilized enzyme) [Caldalkalibacillus thermarum]; 17-beta-hydroxy-17-alpha-ethynyl-delta-4-androstano[3,2-b]pyrimido[1,2-a]benzimidazole (20 microM, 142% of initial activity for detergent-solubilized enzyme) [Caldalkalibacillus thermarum]; 2,6-difluoro-4-[2-(phenylsulfonylamino)ethylthio]phenoxyacetamide (20 microM, 136% of initial activity for detergent-solubilized enzyme, 134% of initial activity for lipid-reconstituted enzyme) [Caldalkalibacillus thermarum]; pentylenetetrazole (20 microM, 132% of initial activity for detergent-solubilized enzyme) [Caldalkalibacillus thermarum]
Inhibitors (-): mangostin (20 microM, 19% residual activity for detergent-solubilized enzyme) [Caldalkalibacillus thermarum]; morin (20 microM, 32% residual activity for detergent-solubilized enzyme, 18.7% residual activity for lipid-reconstituted enzyme) [Caldalkalibacillus thermarum]; nordihydroguaiaretic acid (20 microM, 33% residual activity for detergent-solubilized enzyme, 18.7% residual activity for lipid-reconstituted enzyme) [Caldalkalibacillus thermarum]; piceatannol (20 microM, 35% residual activity for detergent-solubilized enzyme) [Caldalkalibacillus thermarum]; tyrphostin AG 537 (20 microM, 22% residual activity for detergent-solubilized enzyme, 57% residual activity for lipid-reconstituted enzyme) [Caldalkalibacillus thermarum]; tyrphostin AG 808 (20 microM, 7% residual activity for detergent-solubilized enzyme) [Caldalkalibacillus thermarum]

Heikal, A.; Nakatani, Y.; Dunn, E.; Weimar, M.R.; Day, C.L.; Baker, E.N.; Lott, J.S.; Sazanov, L.A.; Cook, G.M. Structure of the bacterial type II NADH dehydrogenase a monotopic membrane protein with an essential role in energy generation (2014), Mol. Microbiol., 91, 950-964 .
Organisms: Caldalkalibacillus thermarum, Caldalkalibacillus thermarum TA2.A1
Protein: CathTA2_0279 (F5L3B8) [Caldalkalibacillus thermarum, Caldalkalibacillus thermarum TA2.A1]
Cofactors: FAD [Caldalkalibacillus thermarum]
Localisation: membrane (cytoplasmic membrane) [Caldalkalibacillus thermarum]
Subunits: dimer (crystallization data) [Caldalkalibacillus thermarum]
Crystal structure: to 2.5 A resolution. NDH-2 is localized to the cytoplasmic membrane by two separated C-terminal membrane-anchoring regions that are essential for membrane localization and FAD binding, but not NDH-2 dimerization. The protein displays nonoverlapping binding sites for quinone and NADH [Caldalkalibacillus thermarum]
Names used: CathTA2_0279 [Caldalkalibacillus thermarum]; non-proton pumping type II NADH dehydrogenase [Caldalkalibacillus thermarum]